Pathway: phospholipid metabolism
Organism: Mycobacterium bovis (strain ATCC BAA-935 / AF2122/97)

Class: Lipid metabolism

Member: Putative cardiolipin synthase, gene pgsA2 (BQ2027_MB1853), UniProt P63754, EC 2.7.8.41
  a CDP-1,2-diacyl-sn-glycerol + a 1,2-diacyl-sn-glycero-3-phospho-(1'-sn-glycerol) = a cardiolipin + CMP + H(+) [RHEA:32931]
  Location: Cell membrane; Multi-pass membrane protein
  Evidence for the pathway: by similarity
